OR4C46 (Homo sapiens): relations recorded in Comparative Toxicogenomics Database

OR4C46 is affected by (+)-catechin [PMID 24763279]; aflatoxin B1 [PMID 27153756]; cadmium atom [PMID 24376830].